Mpv17l2 (MGI:MGI:2681846)
GO-CAM causal activity model. Organism: Mus musculus.

Annotated activities:
- Mpv17l2 has no recorded molecular function [GO_REF:0000015]
Other statements:
- Mpv17l2 (located in mitochondrion) [PMID 18614015]